pelargonic acid
Apis mellifera, Comparative Toxicogenomics Database, MeSH C008776

Pelargonic acid results in increased activity of protein:
- HSTRPA (PMID 29445768)

Interactions in context:
- [pelargonic acid results in increased activity of HSTRPA protein] which results in increased uptake of Calcium (PMID 29445768)
